Automatic matches of the figure's words to Homo sapiens gene names (unchecked): H2AX, MIR630, ATR, ATM, MIR421, CDC25A, CDC42, MIR372, MIR373, CCNG1

Caption: MiRNAs serves as both effectors and modulators of the DNA damage response (DDR). MiRNAs modulate DDR elements from DNA damage sensing through the key ATM/ATR pathway, and also checkpoint elements such as p53 and cdc25a. For a detailed review of miRNA interaction with p53 including mutant p53 please refer to review by Suzuki et al. Illustrations for cellular components are courtesy of Servier Medical Art (http://www.servier.com/smart/imagebank.aspx?id=729).
Paper: MicroRNAs in Mutagenesis, Genomic Instability and DNA Repair. Dan-Avi Landau, et al. Semin Oncol. ;38(6):743-751. PMC3217196, F1
Pathway figure: MicroRNAs in Mutagenesis, Genomic Instability and DNA Repair
